Regulon: CzrA regulon
Organism: Staphylococcus haemolyticus JCSC1435
Source: RegPrecise 3
Regulator type: Transcription factor
Regulation mode: repressor
Size: 2 genes in 1 operons
Method: comparative genomics reconstruction; positions are relative to the first gene's start codon
Biological process: Zinc resistance
Effector: Zinc ion, (Zn2+)
Regulator family: ArsR
Regulator locus tag: SH0889
Regulog: CzrA - Staphylococcaceae

Regulated operons:
- czrA-czrB. Site: AATATATGAACATATATTCATATATT at -41 (score 8). Genes: czrA (SH0889): zinc resistance repressor; czrB (SH0888): zinc resistance efflux pump.
